SMPD2: pathway-derived functional interactions
Reactome functional interaction network. Organism: Homo sapiens.

- SMPD2 is acted on by [activation, catalysis] NGF, NGFR.
- SMPD2 is acted on by [activation] SORT1.
- SMPD2 is functionally linked, without direction, to [same complex, shared input] NSMAF, RACK1, TNF, TNFRSF1A.